EC 1.97.1.13: aliphatic sulfonate oxidoreductase

Class: Oxidoreductases (EC 1.-.-.-) > Other oxidoreductases (EC 1.97.-.-) > Other oxidoreductases (EC 1.97.1.-)
Reaction catalysed:
- an aliphatic sulfonate + 4 oxidized [4Fe-4S]-[ferredoxin] + 2 H2O = 4 reduced [4Fe-4S]-[ferredoxin] + a carboxylate + sulfite + 6 H(+)
Rhea reactions: an aliphatic sulfonate + 4 oxidized [4Fe-4S]-[ferredoxin] + 2 H2O = 4 reduced [4Fe-4S]-[ferredoxin] + a carboxylate + sulfite + 6 H(+) (RHEA:80643)
Comments:
- An oxygen-sensitive enzyme that contains tungsten-molybdopterin and iron-sulfur clusters, isolated the hyperthermophilic archaeon Pyrococcus furiosus.
- In that organism the enzyme is heterodimeric, comprising a catalytic subunit that contains the active site tungsto-bispyranopterin cofactor and a [4Fe-4S] cluster and an electron-transfer subunit that contains four additional [4Fe-4S] clusters.
- The activity involves two steps: an oxidative desulfonation reaction, followed by the activation of a second water molecule and oxidation of the resulting aldehyde (cf. EC 1.2.7.5).
Cofactors recorded on its proteins: [4Fe-4S] cluster (1), tungstopterin (1)

Swiss-Prot proteins (1 in 1 organisms):
- Pyrococcus furiosus (strain ATCC 43587 / DSM 3638 / JCM 8422 / Vc1): wor5 (E7FHH1)
